phthiocol (oxidized) (cpd16016) in ModelSEED biochemistry

formula C11H7O3, charge -1, mass 187.0

BiGG phthcl

Formed in:
- 2 O2 + phthiocol (reduced) <=> 3 H+ + 2 O2- + phthiocol (oxidized) (rxn10843)
- NAD + phthiocol (reduced) <=> NADH + 2 H+ + phthiocol (oxidized) (rxn10847)
- NADPH + O2 + Menadione <=> H2O + NADP + phthiocol (oxidized) (rxn10849)
- NADP + phthiocol (reduced) <=> NADPH + 2 H+ + phthiocol (oxidized) (rxn10850)